Compound: L-Leucyl-protein
KEGG compound C02429

Reactions
* L-Leucyl-tRNA + Protein <=> tRNA(Leu) + L-Leucyl-protein (R03813, EC 2.3.2.6)
